Pathway figure: miRNA expression in advanced Algerian breast cancer tissues
Paper: miRNA expression in advanced Algerian breast cancer tissues. Mohamad Ali Tfaily, et al. PLoS One. 2020;15(2):e0227928. PMC7010257, Fig 5
Possible Homo sapiens genes, matched automatically to the figure's text: FN1, EGFR, ERBB3, ERBB2, EIF4EBP1, MIR200C, MIR425, MIR21, MIR183, MIR182, MIR125B1, MIR100, MDM2, TP53, EZH2

Caption: A biological network was created using the Pathway Studio 9.0 program to visualize the role of different microRNA discussed in this manuscript in chosen breast cancer-related pathways.
